3'-O-demethyl-4'-N-demethyl-staurosporine (cpd23137) in ModelSEED biochemistry

formula C26H23N4O3, charge 1, mass 438.0; SMILES C[C@]12O[C@H](C[C@@H]([NH3+])[C@H]1O)n1c3ccccc3c3c4c(c5c6ccccc6n2c5c31)CNC4=O; InChIKey ZTXLQQYIZJOJCW-MCNPSASJSA-O

Synonyms: O-demethyl-N-demethyl-staurosporine

MetaCyc CPD-11905

Formed in:
- holyrine B => H2O + 3'-O-demethyl-4'-N-demethyl-staurosporine (rxn21227)
Consumed in:
- S-Adenosyl-L-methionine + 3'-O-demethyl-4'-N-demethyl-staurosporine <=> S-Adenosyl-homocysteine + H+ + 3'-Demethylstaurosporine (rxn21226)